Pathway: IMP biosynthesis via de novo pathway
Organism: Bradyrhizobium diazoefficiens (strain JCM 10833 / BCRC 13528 / IAM 13628 / NBRC 14792 / USDA 110)

Class: Purine metabolism

Sub-pathway: 5-amino-1-(5-phospho-D-ribosyl)imidazole from N(2)-formyl-N(1)-(5-phospho-D-ribosyl)glycinamide
Step 1 of 2: Phosphoribosylformylglycinamidine synthase subunit PurL, gene purL (bll5719), UniProt Q89IC0, EC 6.3.5.3
  N(2)-formyl-N(1)-(5-phospho-beta-D-ribosyl)glycinamide + L-glutamine + ATP + H2O = 2-formamido-N(1)-(5-O-phospho-beta-D-ribosyl)acetamidine + L-glutamate + ADP + phosphate + H(+) [RHEA:17129]
  Location: Cytoplasm
  Function: Part of the phosphoribosylformylglycinamidine synthase complex involved in the purines biosynthetic pathway. Catalyzes the ATP-dependent conversion of formylglycinamide ribonucleotide (FGAR) and glutamine to yield formylglycinamidine ribonucleotide (FGAM) and glutamate. The FGAM synthase complex is composed of three subunits. PurQ produces an ammonia molecule by converting glutamine to glutamate. PurL transfers the ammonia molecule to FGAR to form FGAM in an ATP-dependent manner. PurS interacts with PurQ and PurL and is thought to assist in the transfer of the ammonia molecule from PurQ to PurL.
  Evidence for the pathway: by sequence model
Step 1 of 2: Phosphoribosylformylglycinamidine synthase subunit PurQ, gene purQ (bll5723), UniProt Q89IB6, EC 6.3.5.3, 3.5.1.2
  N(2)-formyl-N(1)-(5-phospho-beta-D-ribosyl)glycinamide + L-glutamine + ATP + H2O = 2-formamido-N(1)-(5-O-phospho-beta-D-ribosyl)acetamidine + L-glutamate + ADP + phosphate + H(+) [RHEA:17129]
  L-glutamine + H2O = L-glutamate + NH4(+) [RHEA:15889]
  Location: Cytoplasm
  Function: Part of the phosphoribosylformylglycinamidine synthase complex involved in the purines biosynthetic pathway. Catalyzes the ATP-dependent conversion of formylglycinamide ribonucleotide (FGAR) and glutamine to yield formylglycinamidine ribonucleotide (FGAM) and glutamate. The FGAM synthase complex is composed of three subunits. PurQ produces an ammonia molecule by converting glutamine to glutamate. PurL transfers the ammonia molecule to FGAR to form FGAM in an ATP-dependent manner. PurS interacts with PurQ and PurL and is thought to assist in the transfer of the ammonia molecule from PurQ to PurL.
  Evidence for the pathway: by sequence model

Sub-pathway: 5-amino-1-(5-phospho-D-ribosyl)imidazole-4-carboxamide from 5-amino-1-(5-phospho-D-ribosyl)imidazole-4-carboxylate
Step 1 of 2: Phosphoribosylaminoimidazole-succinocarboxamide synthase A, gene purC1 (bll5729), UniProt Q89IB0, EC 6.3.2.6
  5-amino-1-(5-phospho-D-ribosyl)imidazole-4-carboxylate + L-aspartate + ATP = (2S)-2-[5-amino-1-(5-phospho-beta-D-ribosyl)imidazole-4-carboxamido]succinate + ADP + phosphate + 2 H(+) [RHEA:22628]
Step 1 of 2: Putative phosphoribosylaminoimidazole-succinocarboxamide synthase B, gene purC2 (bll0812), UniProt Q89W81, EC 6.3.2.6
  5-amino-1-(5-phospho-D-ribosyl)imidazole-4-carboxylate + L-aspartate + ATP = (2S)-2-[5-amino-1-(5-phospho-beta-D-ribosyl)imidazole-4-carboxamido]succinate + ADP + phosphate + 2 H(+) [RHEA:22628]

Sub-pathway: 5-formamido-1-(5-phospho-D-ribosyl)imidazole-4-carboxamide from 5-amino-1-(5-phospho-D-ribosyl)imidazole-4-carboxamide (10-formyl THF route)
Step 1 of 1: Bifunctional purine biosynthesis protein PurH, gene purH (blr0581), UniProt Q89WU7, EC 2.1.2.3, 3.5.4.10
  (6R)-10-formyltetrahydrofolate + 5-amino-1-(5-phospho-beta-D-ribosyl)imidazole-4-carboxamide = 5-formamido-1-(5-phospho-D-ribosyl)imidazole-4-carboxamide + (6S)-5,6,7,8-tetrahydrofolate [RHEA:22192]
  IMP + H2O = 5-formamido-1-(5-phospho-D-ribosyl)imidazole-4-carboxamide [RHEA:18445]
  Evidence for the pathway: by sequence model

Sub-pathway: IMP from 5-formamido-1-(5-phospho-D-ribosyl)imidazole-4-carboxamide
Step 1 of 1: Bifunctional purine biosynthesis protein PurH, gene purH (blr0581), UniProt Q89WU7, EC 2.1.2.3, 3.5.4.10
  (6R)-10-formyltetrahydrofolate + 5-amino-1-(5-phospho-beta-D-ribosyl)imidazole-4-carboxamide = 5-formamido-1-(5-phospho-D-ribosyl)imidazole-4-carboxamide + (6S)-5,6,7,8-tetrahydrofolate [RHEA:22192]
  IMP + H2O = 5-formamido-1-(5-phospho-D-ribosyl)imidazole-4-carboxamide [RHEA:18445]
  Evidence for the pathway: by sequence model
